MNXR175010: xenobiotic-transporting ATPase

Reaction: H(+) (MNXM1) [side 1] + ADP (MNXM40333) [side 1] + Teicoplanin (MNXM740748) [side 2] + phosphate (MNXM9) [side 1] = ATP (MNXM3) [side 1] + Teicoplanin (MNXM740748) [side 1] + H2O (WATER) [side 1]
Mass and charge balanced. Transport between compartments.
EC numbers: 3.6.3.44 (Transferred entry: 7.6.2.2)

The same reaction in each source database:
- ModelSEED rxn18707 (xenobiotic-transporting ATPase; 3.6.3.44-RXN.ce.metaexp.CPD-12251_CPD-12251; ATP phosphohydrolase (steroid-exporting); ATP phosphohydrolase (xenobiotic-exporting); MDR protein; P-glycoprotein; PDR protein; multidrug-resistance protein; pleiotropic-drug-resistance protein; steroid-transporting ATPase): H2O [inside] + ATP [inside] + Teicoplanin [inside] = ADP [inside] + Phosphate [inside] + H+ [inside] + Teicoplanin [outside]
